A KEGG BRITE hierarchy

Transfer RNA
K14218 tRNA-Ala; tRNA Ala
K14219 tRNA-Arg; tRNA Arg
K14220 tRNA-Asn; tRNA Asn
K14221 tRNA-Asp; tRNA Asp
K14222 tRNA-Cys; tRNA Cys
K14223 tRNA-Gln; tRNA Gln
K14224 tRNA-Glu; tRNA Glu
K14225 tRNA-Gly; tRNA Gly
K14226 tRNA-His; tRNA His
K14227 tRNA-Ile; tRNA Ile
K14228 tRNA-Leu; tRNA Leu
K14229 tRNA-Lys; tRNA Lys
K14230 tRNA-Met; tRNA Met
K14231 tRNA-Phe; tRNA Phe
K14232 tRNA-Pro; tRNA Pro
K14233 tRNA-Ser; tRNA Ser
K14234 tRNA-Thr; tRNA Thr
K14235 tRNA-Trp; tRNA Trp
K14236 tRNA-Tyr; tRNA Tyr
K14237 tRNA-Val; tRNA Val
K14238 tRNA-Sec; tRNA Sec
K14239 tRNA-Pyl; tRNA Pyl

Ribosomal RNA
Prokaryotic rRNA
  K01977 16SrRNA, rrs; 16S ribosomal RNA
  K01980 23SrRNA, rrl; 23S ribosomal RNA
  K01985 5SrRNA, rrf; 5S ribosomal RNA
Eukaryotic rRNA
  K01979 SSUrRNA; small subunit 18S ribosomal RNA
  K01982 LSUrRNA; large subunit 28S/25S ribosomal RNA
  K01986 LSU5.8S; large subunit 5.8S ribosomal RNA
  K01981 LSU5S; large subunit 5S ribosomal RNA
Mitochondrial rRNA
  K26191 s-rRNA; mitochondrial 12S ribosomal RNA
  K26192 l-rRNA; mitochondrial 16S ribosomal RNA
  K26193 rrn18, rrnS; mitochondrial 18S/15S ribosomal RNA
  K26194 rrn26, rrnL; mitochondrial 26S/21S ribosomal RNA
  K28346 rrn5; mitochondrial 5S ribosomal RNA
Plastid rRNA
  K26195 rrn16; chloroplast 16S ribosomal RNA
  K26196 rrn23; chloroplast 23S ribosomal RNA
  K01984 rrn4.5; chloroplast 4.5S ribosomal RNA
  K28351 rrn5; chloroplast 5S ribosomal RNA

Other prokaryotic RNA
Basic functional RNA
  K01978 rnpB; RNase P catalytic RNA component
  K15035 ssrA; transfer-messenger RNA
  K28358 ssrS; RNA polymerase binding 6S RNA
  K01983 ffs; signal recognition particle 4.5S RNA
Antisense regulator
  K18870 sokB; sRNA antisense regulator of MokB and HokB protein
  K18871 sokC; sRNA antisense regulator of MokC and HokC protein
  K18863 rdlA_B_C_D; sRNA antisense regulator of LdrA/B/C/D protein
  K18526 istR; sRNA antisense regulator of TisB protein
  K18864 sibA; sRNA antisense regulator of IbsA protein
  K18865 sibB; sRNA antisense regulator of IbsB protein
  K18867 sibC; sRNA antisense regulator of IbsC protein
  K18868 sibD; sRNA antisense regulator of IbsD protein
  K18869 sibE; sRNA antisense regulator of IbsE protein
  K18872 ohsC; sRNA antisense regulator of ShoB protein
  K18524 symR; sRNA antisense regulator of SymE protein
  K28182 ryeA; small antisense RNA RyeA
Small regulatory RNA
  K15851 qrr; quorum regulatory RNA Qrr
  K18502 dsrA; small regulatory RNA DsrA
  K18503 chiX, sroB; small regulatory RNA ChiX
  K18504 arcZ; small regulatory RNA ArcZ
  K15841 glmY; small regulatory RNA GlmY
  K18505 glmZ; small regulatory RNA GlmZ
  K18506 sgrS; small regulatory RNA SgrS
  K18507 ryhB; small regulatory RNA RyhB
  K18508 rybB; small regulatory RNA RybB
  K18509 rydC; small regulatory RNA RydC
  K18510 fnrS; small regulatory RNA FnrS
  K18511 micA; small regulatory RNA MicA
  K18512 micC; small regulatory RNA MicC
  K18513 micF; small regulatory RNA MicF
  K18514 mgrR; small regulatory RNA MgrR
  K18515 csrB; small regulatory RNA CsrB
  K18516 csrC; small regulatory RNA CsrC
  K18517 dicF; small regulatory RNA DicF
  K18518 rprA; small regulatory RNA RprA
  K18519 rseX; small regulatory RNA RseX
  K18520 cyaR, ryeE; small regulatory RNA CyaR
  K18521 gcvB; small regulatory RNA GcvB
  K18522 omrA, rygA; small regulatory RNA OmrA
  K18523 omrB, rygB; small regulatory RNA OmrB
  K18525 gadY; small regulatory RNA GadY
  K18527 spf; small regulatory RNA Spot 42
  K18528 oxyS; small regulatory RNA OxyS
  K20554 rnaIII; small regulatory RNA RNAIII
  K20969 rsmY; small regulatory RNA RsmY
  K20970 rsmZ; small regulatory RNA RsmZ
  K21091 mcaS; small regulatory RNA McaS
  K28181 sdsR, ryeB; small regulatory RNA SdsR

Small nuclear RNA
Sm-class snRNA
  K14276 U1snRNA; U1 spliceosomal RNA
  K14277 U2snRNA; U2 spliceosomal RNA
  K14278 U4snRNA; U4 spliceosomal RNA
  K26388 RNU4ATAC; U4atac small nuclear RNA
  K14279 U5snRNA; U5 spliceosomal RNA
  K28308 RNU7; U7 small nuclear RNA
  K28309 RNU11; U11 small nuclear RNA
  K28310 RNU12; U12 small nuclear RNA
Lsm-class snRNA
  K14280 U6snRNA; U6 spliceosomal RNA
  K26387 RNU6ATAC; U6atac small nuclear RNA

Small nucleolar RNA
K14869 SNORD1, SNR38; small nucleolar RNA SNORD1
K14870 SNORD2, SNR39B; small nucleolar RNA SNORD2
K14483 SNORD3, U3, SNR17; small nucleolar RNA SNORD3
K27197 SNORD4; small nucleolar RNA SNORD4
K27198 SNORD5; small nucleolar RNA SNORD5
K27199 SNORD6; small nucleolar RNA SNORD6
K27200 SNORD7; small nucleolar RNA SNORD7
K27201 SNORD8_9; small nucleolar RNA SNORD8/9
K27206 SNORD10; small nucleolar RNA SNORD10
K14896 SNORD11, SNR70; small nucleolar RNA SNORD11
K14907 SNORD12; small nucleolar RNA SNORD12
K26291 SNORD13, U13; small nucleolar RNA SNORD13
K14865 SNORD14, U14, SNR128; small nucleolar RNA SNORD14
K14921 SNORD15, U15; small nucleolar RNA SNORD15
K14906 SNORD16, U16; small nucleolar RNA SNORD16
K26292 SNORD17; small nucleolar RNA SNORD17
K14866 SNORD18, U18, SNR18; small nucleolar RNA SNORD18
K14934 SNORD19; small nucleolar RNA SNORD19
K27207 SNORD20, U20; small nucleolar RNA SNORD20
K26293 SNORD21, U21; small nucleolar RNA SNORD21
K26294 SNORD22, U22; small nucleolar RNA SNORD22
K26295 SNORD23; small nucleolar RNA SNORD23
K14867 SNORD24, U24, SNR24; small nucleolar RNA SNORD24
K14882 SNORD25, U25, SNR56; small nucleolar RNA SNORD25
K26296 SNORD26, U26; small nucleolar RNA SNORD26
K14900 SNORD27, U27, SNR74; small nucleolar RNA SNORD27
K26297 SNORD28, U28; small nucleolar RNA SNORD28
K14895 SNORD29, U29; small nucleolar RNA SNORD29
K26298 SNORD30, U30; small nucleolar RNA SNORD30
K14893 SNORD31, U31, SNR67; small nucleolar RNA SNORD31
K14881 SNORD32_33, U32_33, SNR55; small nucleolar RNA SNORD32/33
K14888 SNORD34, U34, SNR62; small nucleolar RNA SNORD34
K14899 SNORD35, U35; small nucleolar RNA SNORD35
K14874 SNORD36, U36, SNR47; small nucleolar RNA SNORD36
K27210 SNORD37, U37; small nucleolar RNA SNORD37
K14887 SNORD38, U38, SNR61; small nucleolar RNA SNORD38
K26299 SNORD41, U41; small nucleolar RNA SNORD41
K14892 SNORD42, U42, SNR66; small nucleolar RNA SNORD42
K26300 SNORD43, U43; small nucleolar RNA SNORD43
K26301 SNORD44, U44; small nucleolar RNA SNORD44
K26302 SNORD45, U45; small nucleolar RNA SNORD45
K14889 SNORD46, U46; small nucleolar RNA SNORD46
K14920 SNORD47, U47; small nucleolar RNA SNORD47
K26303 SNORD48, U48; small nucleolar RNA SNORD48
K26304 SNORD49, U49; small nucleolar RNA SNORD49
K26305 SNORD50, U50; small nucleolar RNA SNORD50
K14885 SNORD51, U51, SNR39_59; small nucleolar RNA SNORD51
K14884 SNORD52, U52; small nucleolar RNA SNORD52
K26306 SNORD53_92; small nucleolar RNA SNORD53/92
K26307 SNORD54, U54; small nucleolar RNA SNORD54
K26308 SNORD55, U55; small nucleolar RNA SNORD55
K26309 SNORD56, U56; small nucleolar RNA SNORD56
K14877 SNORD57, U57, SNR51; small nucleolar RNA SNORD57
K26310 SNORD58, U58; small nucleolar RNA SNORD58
K14880 SNORD59, U59, SNR54; small nucleolar RNA SNORD59
K14875 SNORD60, U60; small nucleolar RNA SNORD60
K26311 SNORD61, U61; small nucleolar RNA SNORD61
K14919 SNORD62, U62; small nucleolar RNA SNORD62
K27111 SNORD63, U63; small nucleolar RNA SNORD63
K27112 SNORD64; small nucleolar RNA SNORD64
K14903 SNORD65, SNR77; small nucleolar RNA SNORD65
K27211 SNORD66; small nucleolar RNA SNORD66
K27212 SNORD67; small nucleolar RNA SNORD67
K27213 SNORD68; small nucleolar RNA SNORD68
K27214 SNORD69; small nucleolar RNA SNORD69
K27215 SNORD70; small nucleolar RNA SNORD70
K27216 SNORD71; small nucleolar RNA SNORD71
K27181 SNORD72; small nucleolar RNA SNORD72
K27208 SNORD73, U73; small nucleolar RNA SNORD73
K14890 SNORD74, U74, SNR64; small nucleolar RNA SNORD74
K26312 SNORD75, U75; small nucleolar RNA SNORD75
K14886 SNORD77_80, U77_80, SNR60; small nucleolar RNA SNORD77/80
K26313 SNORD78, U78; small nucleolar RNA SNORD78
K26314 SNORD79, U79; small nucleolar RNA SNORD79
K26315 SNORD81, U81; small nucleolar RNA SNORD81
K27133 SNORD82, U82; small nucleolar RNA SNORD82
K27134 SNORD83, U83; small nucleolar RNA SNORD83
K27176 SNORD86, U86; small nucleolar RNA SNORD86
K27177 SNORD87, U87; small nucleolar RNA SNORD87
K14917 SNORD88; small nucleolar RNA SNORD88
K27178 SNORD89; small nucleolar RNA SNORD89
K26474 SNORD90; small nucleolar RNA SNORD90
K27113 SNORD91; small nucleolar RNA SNORD91
K27114 SNORD93; small nucleolar RNA SNORD93
K27115 SNORD94, U94; small nucleolar RNA SNORD94
K27116 SNORD95, U95; small nucleolar RNA SNORD95
K27117 SNORD96, U96; small nucleolar RNA SNORD96
K27118 SNORD97, U97; small nucleolar RNA SNORD97
K27119 SNORD98; small nucleolar RNA SNORD98
K27120 SNORD99; small nucleolar RNA SNORD99
K27121 SNORD100; small nucleolar RNA SNORD100
K27122 SNORD101, U101, snoR60; small nucleolar RNA SNORD101
K27123 SNORD102; small nucleolar RNA SNORD102
K27124 SNORD103, U103; small nucleolar RNA SNORD103
K14904 SNORD104, U104; small nucleolar RNA SNORD104
K27125 SNORD105, U105; small nucleolar RNA SNORD105
K27126 SNORD107; small nucleolar RNA SNORD107
K27127 SNORD108; small nucleolar RNA SNORD108
K27128 SNORD109; small nucleolar RNA SNORD109
K27129 SNORD110, snoR14; small nucleolar RNA SNORD110
K27130 SNORD111; small nucleolar RNA SNORD111
K27131 SNORD112; small nucleolar RNA SNORD112
K27132 SNORD113_114; small nucleolar RNA SNORD113/114
K26386 SNORD115; small nucleolar RNA SNORD115
K27135 SNORD116; small nucleolar RNA SNORD116
K27136 SNORD117, SNORD83; small nucleolar RNA SNORD117
K27110 SNORD118; small nucleolar RNA SNORD118
K27137 SNORD121; small nucleolar RNA SNORD121
K27138 SNORD123; small nucleolar RNA SNORD123
K27139 SNORD124; small nucleolar RNA SNORD124
K27140 SNORD125; small nucleolar RNA SNORD125
K27141 SNORD126; small nucleolar RNA SNORD126
K27142 SNORD127; small nucleolar RNA SNORD127
K28452 SNORD135, ZL2; small nucleolar RNA SNORD135
K28490 SNORD138; small nucleolar RNA SNORD138
K14918 SNORA1, ACA1; small nucleolar RNA SNORA1
K14922 SNORA2_34, ACA2_34; small nucleolar RNA SNORA2/34
K14914 SNORA3, ACA3; small nucleolar RNA SNORA3
K26321 SNORA4, ACA4; small nucleolar RNA SNORA4
K14923 SNORA5, ACA5; small nucleolar RNA SNORA5
K14910 SNORA6_62; small nucleolar RNA SNORA6/62
K26322 SNORA7, ACA7; small nucleolar RNA SNORA7
K26323 SNORA8, ACA8; small nucleolar RNA SNORA8
K26324 SNORA9, ACA9; small nucleolar RNA SNORA9
K14924 SNORA10_64; small nucleolar RNA SNORA10/64
K14925 SNORA11; small nucleolar RNA SNORA11
K28392 SNORA12, U108; small nucleolar RNA SNORA12
K14930 SNORA13, ACA13; small nucleolar RNA SNORA13
K14916 SNORA14, ACA14, SNR32; small nucleolar RNA SNORA14
K26325 SNORA15, ACA15; small nucleolar RNA SNORA15
K14927 SNORA16; small nucleolar RNA SNORA16
K26326 SNORA17_43, ACA17_43; small nucleolar RNA SNORA17/43
K26327 SNORA18, ACA18; small nucleolar RNA SNORA18
K26328 SNORA19, ACA19; small nucleolar RNA SNORA19
K14933 SNORA20, ACA20; small nucleolar RNA SNORA20
K14909 SNORA21, ACA21; small nucleolar RNA SNORA21
K26329 SNORA22, ACA22; small nucleolar RNA SNORA22
K26330 SNORA23, ACA23; small nucleolar RNA SNORA23
K26331 SNORA24, ACA24; small nucleolar RNA SNORA24
K26332 SNORA25, ACA25; small nucleolar RNA SNORA25
K28398 SNORA26; small nucleolar RNA SNORA26
K26333 SNORA27, ACA27; small nucleolar RNA SNORA27
K26334 SNORA28, ACA28; small nucleolar RNA SNORA28
K28399 SNORA29, ACA29; small nucleolar RNA SNORA29
K26335 SNORA30_37, ACA30_37; small nucleolar RNA SNORA30/37
K26336 SNORA31, ACA31; small nucleolar RNA SNORA31
K26337 SNORA32, ACA32; small nucleolar RNA SNORA32
K28335 SNORA33, ACA33; small nucleolar RNA SNORA33
K28336 SNORA35; small nucleolar RNA SNORA35
K26338 SNORA36, ACA36; small nucleolar RNA SNORA36
K28337 SNORA38, ACA38; small nucleolar RNA SNORA38
K14926 SNORA40, ACA40, SNR49; small nucleolar RNA SNORA40
K26339 SNORA41, ACA41; small nucleolar RNA SNORA41
K26340 SNORA44, ACA44; small nucleolar RNA SNORA44
K26341 SNORA46, ACA46; small nucleolar RNA SNORA46
K27149 SNORA47; small nucleolar RNA SNORA47
K26342 SNORA48, ACA48; small nucleolar RNA SNORA48
K28338 SNORA49, ACA49; small nucleolar RNA SNORA49
K14928 SNORA50_76; small nucleolar RNA SNORA50/76
K28339 SNORA51, ACA51; small nucleolar RNA SNORA51
K14911 SNORA52, ACA52; small nucleolar RNA SNORA52
K14929 SNORA53, ACA53; small nucleolar RNA SNORA53
K14931 SNORA54, ACA54; small nucleolar RNA SNORA54
K27150 SNORA55, ACA55; small nucleolar RNA SNORA55
K14912 SNORA56, ACA56; small nucleolar RNA SNORA56
K28340 SNORA57, U99; small nucleolar RNA SNORA57
K26343 SNORA58, ACA58; small nucleolar RNA SNORA58
K28341 SNORA59, ACA59; small nucleolar RNA SNORA59
K26344 SNORA60_71, ACA60, U71; small nucleolar RNA SNORA60/71
K26345 SNORA61, ACA61; small nucleolar RNA SNORA61
K28334 SNORA63; small nucleolar RNA SNORA63
K28342 SNORA65, U65; small nucleolar RNA SNORA65
K26358 SNORA66, U66; small nucleolar RNA SNORA66
K26359 SNORA67, U67; small nucleolar RNA SNORA67
K26360 SNORA68, U68; small nucleolar RNA SNORA68
K26361 SNORA69, U69; small nucleolar RNA SNORA69
K14879 SNORA70, U70; small nucleolar RNA SNORA70
K26362 SNORA72, U72; small nucleolar RNA SNORA72
K14908 SNORA73, U17; small nucleolar RNA SNORA73
K14932 SNORA74, U19; small nucleolar RNA SNORA74
K26363 SNORA75, U23; small nucleolar RNA SNORA75
K14935 SNORA77, ACA63; small nucleolar RNA SNORA77
K14936 SNORA78, ACA64; small nucleolar RNA SNORA78
K26319 SNORA79, ACA65; small nucleolar RNA SNORA79
K26320 SNORA80, ACA67; small nucleolar RNA SNORA80
K27151 SNORA84; small nucleolar RNA SNORA84
K28285 SNOR80; small nucleolar RNA SNOR80
K28343 SNORA81; small nucleolar RNA SNORA81
K28491 SNOR1; small nucleolar RNA SNOR1
K28492 SNOR26; small nucleolar RNA SNOR26
K28493 SNOR27; small nucleolar RNA SNOR27
K28494 SNOR28; small nucleolar RNA SNOR28
K28495 SNOR31; small nucleolar RNA SNOR31
K28496 SNOR35; small nucleolar RNA SNOR35
K28502 SNOR74; small nucleolar RNA SNOR74
K28503 SNOR77; small nucleolar RNA SNOR77
K28286 SNOR86; small nucleolar RNA SNOR86
K28287 SNOR97; small nucleolar RNA SNOR97
K28505 SNOR100; small nucleolar RNA SNOR100
K28497 SNOR101; small nucleolar RNA SNOR101
K28288 SNOR103; small nucleolar RNA SNOR103
K27173 SNOR105_108; small nucleolar RNA SNOR105/108
K28289 SNOR111; small nucleolar RNA SNOR111
K27174 SNOR113; small nucleolar RNA SNOR113
K27175 SNOR114, SNOR121; small nucleolar RNA SNOR114
K28498 SNOR115; small nucleolar RNA SNOR115
K27182 SNOR116; small nucleolar RNA SNOR116
K27183 SNOR117; small nucleolar RNA SNOR117
K28499 SNOR120; small nucleolar RNA SNOR120
K28500 SNOR123; small nucleolar RNA SNOR123
K28303 SNOR125; small nucleolar RNA SNOR125
K28304 SNOR126; small nucleolar RNA SNOR126
K28305 SNOR127; small nucleolar RNA SNOR127
K28306 SNOR128; small nucleolar RNA SNOR128
K28307 SNOR130; small nucleolar RNA SNOR130
K28501 SNOR131_132_133; small nucleolar RNA SNOR131/132/133
K28290 SNOR134; small nucleolar RNA SNOR134
K28291 SNOR135; small nucleolar RNA SNOR135
K28292 SNOR136; small nucleolar RNA SNOR136
K28293 SNOR137; small nucleolar RNA SNOR137
K28294 SNOR143; small nucleolar RNA SNOR143
K28295 SNOR144; small nucleolar RNA SNOR144
K28296 SNOR145; small nucleolar RNA SNOR145
K26478 SNR8; small nucleolar RNA SNR8
K26479 SNR10; small nucleolar RNA SNR10
K14868 SNR13; small nucleolar RNA SNR13
K26465 SNR35; small nucleolar RNA SNR35
K14871 SNR40; small nucleolar RNA SNR40
K14872 SNR41; small nucleolar RNA SNR41
K14873 SNR45; small nucleolar RNA SNR45
K26462 SNR48; small nucleolar RNA SNR48
K14876 SNR50; small nucleolar RNA SNR50
K14878 SNR52; small nucleolar RNA SNR52
K14883 SNR57; small nucleolar RNA SNR57
K26475 SNR63; small nucleolar RNA SNR63
K14891 SNR65; small nucleolar RNA SNR65
K14894 SNR68; small nucleolar RNA SNR68
K26476 SNR69; small nucleolar RNA SNR69
K14897 SNR71; small nucleolar RNA SNR71
K14898 SNR72; small nucleolar RNA SNR72
K26463 SNR73; small nucleolar RNA SNR73
K14901 SNR75; small nucleolar RNA SNR75
K14902 SNR76; small nucleolar RNA SNR76
K26464 SNR78; small nucleolar RNA SNR78
K14905 SNR79; small nucleolar RNA SNR79
K26461 SNR190; small nucleolar RNA SNR190
K14576 RMRP; small nucleolar RNA MRP
K26477 NME1; small nucleolar RNA MRP
K14913 snR9; small nucleolar RNA snR9
K14915 snR31; small nucleolar RNA snR31

Other eukaryotic RNA
Micro RNA
  K16972 MIR1; microRNA 1
  K17365 MIR7; microRNA 7
  K16977 MIR9; microRNA 9
  K16864 MIR10; microRNA 10
  K16986 MIR15; microRNA 15
  K16988 MIR16; microRNA 16
  K17002 MIR17; microRNA 17
  K17003 MIR18; microRNA 18
  K17005 MIR19; microRNA 19
  K17006 MIR20; microRNA 20
  K16863 MIR21; microRNA 21
  K17127 MIR22; microRNA 22
  K17165 MIR23; microRNA 23
  K17128 MIR24; microRNA 24
  K17038 MIR25; microRNA 25
  K16984 MIR26; microRNA 26
  K17112 MIR27; microRNA 27
  K17366 MIR28; microRNA 28
  K16995 MIR29; microRNA 29
  K17110 MIR30; microRNA 30
  K17183 MIR31; microRNA 31
  K17039 MIR32; microRNA 32
  K16982 MIR34; microRNA 34
  K17008 MIR92; microRNA 92
  K17037 MIR93; microRNA 93
  K17114 MIR96; microRNA 96
  K17367 MIR99; microRNA 99
  K17041 MIR100; microRNA 100
  K17129 MIR101; microRNA 101
  K16989 MIR103; microRNA 103
  K17034 MIR106; microRNA 106
  K17396 MIR107; microRNA 107
  K17020 MIR122; microRNA 122
  K17126 MIR124; microRNA 124
  K16993 MIR125; microRNA 125
  K16978 MIR126; microRNA 126
  K17130 MIR128; microRNA 128
  K17368 MIR129; microRNA 129
  K17021 MIR130; microRNA 130
  K16970 MIR133; microRNA 133
  K17144 MIR135; microRNA 135
  K17369 MIR137; microRNA 137
  K17145 MIR140; microRNA 140
  K17018 MIR141; microRNA 141
  K17022 MIR142; microRNA 142
  K17023 MIR143; microRNA 143
  K16974 MIR145; microRNA 145
  K17012 MIR146; microRNA 146
  K17146 MIR147; microRNA 147
  K17147 MIR149; microRNA 149
  K17024 MIR150; microRNA 150
  K17115 MIR151; microRNA 151
  K17370 MIR152; microRNA 152
  K17009 MIR155; microRNA 155
  K17025 MIR181; microRNA 181
  K17014 MIR182; microRNA 182
  K17116 MIR183; microRNA 183
  K17177 MIR184; microRNA 184
  K17184 MIR185; microRNA 185
  K17182 MIR186; microRNA 186
  K17185 MIR191; microRNA 191
  K17131 MIR192; microRNA 192
  K17148 MIR193; microRNA 193
  K17371 MIR194; microRNA 194
  K17029 MIR195; microRNA 195
  K17030 MIR196; microRNA 196
  K17117 MIR197; microRNA 197
  K17118 MIR199; microRNA 199
  K17015 MIR200; microRNA 200
  K17149 MIR202; microRNA 202
  K16975 MIR203; microRNA 203
  K17166 MIR204; microRNA 204
  K17150 MIR205; microRNA 205
  K16973 MIR206; microRNA 206
  K17178 MIR210; microRNA 210
  K17133 MIR212; microRNA 212
  K17151 MIR214; microRNA 214
  K17167 MIR215; microRNA 215
  K17124 MIR216; microRNA 216
  K17125 MIR217; microRNA 217
  K16979 MIR218; microRNA 218
  K17168 MIR219; microRNA 219
  K17010 MIR221; microRNA 221
  K17011 MIR222; microRNA 222
  K17001 MIR223; microRNA 223
  K17042 MIR224; microRNA 224
  K17181 MIR301; microRNA 301
  K17186 MIR302; microRNA 302
  K17120 MIR320; microRNA 320
  K17152 MIR324; microRNA 324
  K17372 MIR326; microRNA 326
  K17121 MIR328; microRNA 328
  K17373 MIR330; microRNA 330
  K17374 MIR331; microRNA 331
  K17033 MIR335; microRNA 335
  K17132 MIR342; microRNA 342
  K17375 MIR345; microRNA 345
  K17036 MIR363; microRNA 363
  K17169 MIR367; microRNA 367
  K17153 MIR370; microRNA 370
  K16998 MIR371; microRNA 371
  K16999 MIR372; microRNA 372
  K17000 MIR373; microRNA 373
  K16976 MIR375; microRNA 375
  K17170 MIR376; microRNA 376
  K17171 MIR378; microRNA 378
  K17134 MIR379; microRNA 379
  K17376 MIR423; microRNA 423
  K16992 MIR424; microRNA 424
  K17019 MIR429; microRNA 429
  K17135 MIR433; microRNA 433
  K17377 MIR449; microRNA 449
  K17172 MIR451; microRNA 451
  K17187 MIR452; microRNA 452
  K17136 MIR454; microRNA 454
  K17137 MIR483; microRNA 483
  K17154 MIR485; microRNA 485
  K17122 MIR486; microRNA 486
  K17188 MIR488; microRNA 488
  K17378 MIR494; microRNA 494
  K16990 MIR497; microRNA 497
  K17191 MIR500; microRNA 500
  K16991 MIR503; microRNA 503
  K17190 MIR515; microRNA 515
  K17173 MIR517; microRNA 517
  K17174 MIR518; microRNA 518
  K17175 MIR520; microRNA 520
  K17155 MIR527; microRNA 527
  K17156 MIR557; microRNA 557
  K17123 MIR574; microRNA 574
  K17189 MIR579; microRNA 579
  K17138 MIR584; microRNA 584
  K17157 MIR593; microRNA 593
  K17158 MIR595; microRNA 595
  K17379 MIR602; microRNA 602
  K17159 MIR603; microRNA 603
  K17160 MIR608; microRNA 608
  K17161 MIR612; microRNA 612
  K17380 MIR615; microRNA 615
  K17139 MIR621; microRNA 621
  K17381 MIR625; microRNA 625
  K17162 MIR634; microRNA 634
  K17163 MIR642; microRNA 642
  K17176 MIR646; microRNA 646
  K17164 MIR649; microRNA 649
  K17180 MIR650; microRNA 650
  K17140 MIR652; microRNA 652
  K17141 MIR760; microRNA 760
  K17142 MIR888; microRNA 888
  K17143 MIR1908; microRNA 1908
  K16980 MIRLET7; microRNA let-7
Small Cajal body-specific RNA
  K27152 SCARNA1, ACA35; small Cajal body-specific RNA 1
  K27161 SCARNA2; small Cajal body-specific RNA 2
  K28401 SCARNA3; small Cajal body-specific RNA 3
  K27153 SCARNA4, ACA26; small Cajal body-specific RNA 4
  K27154 SCARNA6, SCARNA5; small Cajal body-specific RNA 6
  K27166 SCARNA7, U90; small Cajal body-specific RNA 7
  K27167 SCARNA8, U92; small Cajal body-specific RNA 8
  K27168 SCARNA9; small Cajal body-specific RNA 9
  K27155 SCARNA10, U85; small Cajal body-specific RNA 10
  K27156 SCARNA11, ACA57; small Cajal body-specific RNA 11
  K27157 SCARNA12, U89; small Cajal body-specific RNA 12
  K27169 SCARNA13, U93; small Cajal body-specific RNA 13
  K27170 SCARNA14, U100; small Cajal body-specific RNA 14
  K27158 SCARNA15, ACA45; small Cajal body-specific RNA 15
  K27159 SCARNA16, ACA47; small Cajal body-specific RNA 16
  K27171 SCARNA17, U91; small Cajal body-specific RNA 17
  K27172 SCARNA18, U109; small Cajal body-specific RNA 18
  K28311 SCARNA20, ACA66; small Cajal body-specific RNA 20
  K28312 SCARNA21, ACA68; small Cajal body-specific RNA 21
  K28313 SCARNA23, SCARNA22; small Cajal body-specific RNA 23
  K27160 SCARNA24, SCARNA23; small Cajal body-specific RNA 24
  K28451 SCARNA28, ZL1; small Cajal body-specific RNA 28
Unclassified
  K28391 pre-rRNA; 45S pre-ribosomal RNA
  K23933 ATXN8OS; ATXN8 opposite strand lncRNA
  K22183 TERC; telomerase RNA component
  K16736 BAN; bantam

The hierarchy described above: Non-coding RNAs
KEGG BRITE hierarchy ko03100
